Daidzin (cpd07105) in ModelSEED biochemistry

formula C21H20O9, charge 0, mass 416.0; SMILES O=c1c(-c2ccc(O)cc2)coc2cc(O[C@@H]3O[C@H](CO)[C@@H](O)[C@H](O)[C@H]3O)ccc12; InChIKey KYQZWONCHDNPDP-QNDFHXLGSA-N

Synonyms: 3-(4-hydroxyphenyl)-4-oxo-4H-1-benzopyran-7-yl beta-D-glucopyranoside; 7-(beta-D-glucopyranosyloxy)-3-(4-hydroxyphenyl)-4H-chromen-4-one; Daidzein 7-O-glucoside; daidzein 7-O-beta-D-glucoside; daidzein 7-O-glucoside; daidzein 7-glucoside; daidzoside

KEGG C10216; MetaCyc CPD-3424; ChEBI 42202

Formed in:
- UDP-glucose + Daidzein <=> UDP + Daidzin (rxn07534, EC 2.4.1.170)
- Daidzein + UDP-GLUCOSE <=> UDP + Daidzin (rxn23863, EC 2.4.1.170)
- H2O + Malonyldaidzin => H+ + Malonate + Daidzin (rxn23865)
Consumed in:
- Malonyl-CoA + Daidzin <=> CoA + Malonyldaidzin (rxn07535, EC 2.3.1.115)
- H2O + ATP + Malonyl-CoA + Daidzin <=> CoA + PPi + AMP + H+ + Malonyldaidzin (rxn23864, EC 2.3.1.115)
- H2O + Daidzin <=> H+ + beta-D-Glucose + Daidzein (rxn23867)
- H2O + Daidzin <=> D-Glucose + H+ + Daidzein (rxn41390)